MNXR133895: phospho-N-acetylmuramoyl-pentapeptide-transferase

Reaction: UMP + Undecaprenyl-diphospho-N-acetylmuramoyl-L-alanyl-D-glutamyl-diaminopimelic-acid-D-alanyl-D-alanine = all-trans-undecaprenyl phosphate + UDP-N-acetylmuramoyl-L-alanyl-D-glutamyl-diaminopimelic-acid-D-alanyl-D-alanine
Not balanced or not checked.
EC numbers: 2.7.8.13 (phospho-N-acetylmuramoyl-pentapeptide-transferase)

The same reaction in each source database:
- SABIO-RK 9668: Undecaprenyl phosphate + UDP-N-acetylmuramoyl-L-alanyl-D-glutamyl-diaminopimelic-acid-D-alanyl-D-alanine = UMP + Undecaprenyl-diphospho-N-acetylmuramoyl-L-alanyl-D-glutamyl-diaminopimelic-acid-D-alanyl-D-alanine
